Organism: Homo sapiens

Regulation collected from pathway and interaction resources:
1. ATR (Serine/threonine-protein kinase ATR) acts on [this gene product] [SPIKE; PMID 18077418]
2. E2F4 (Transcription factor E2F4) regulates transcription of [this gene product] [HTRIdb; PMID 17531812]

Intercellular roles and location: intracellular

Target: ZNF16
Identifier: P17020
Protein name: Zinc finger protein 16